Target: ATP6V1F
Organism: Homo sapiens
Identifier: Q16864
Protein name: V-type proton ATPase subunit F

Regulation collected from pathway and interaction resources:
Binding partners, no direction known: ATP6V1D [HINT, HuRI, IntAct; PMID 33065002, 33961781, 35271311, 35672408, 35994636, 32296183]; CEP126 [HPRD, SPIKE; PMID 16169070, 17145710]

Intercellular roles and location: intracellular, receptor